# Transferred to 1.2.1.88
EC 1.5.1.12
Class: Oxidoreductases > Acting on the CH-NH group of donors > With NAD+ or NADP+ as acceptor

## Comment
  Transferred entry: 1-pyrroline-5-carboxylate dehydrogenase. Now EC 1.2.1.88, L-glutamate gamma-semialdehyde dehydrogenase.

## History
  EC 1.5.1.12 created 1972, modified 2008, deleted 2013
